References for The Proton-conducting Quinolone-derived Nanopore (PQNP) Family (TC 1.D.168)

Yan, T., S. Liu, J. Xu, H. Sun, S. Yu, and J. Liu. (2021). Unimolecular Helix-Based Transmembrane Nanochannel with a Smallest Luminal Cavity of 1 Å Expressing High Proton Selectivity and Transport Activity. Nano Lett 21: 10462-10468.